Pathway figure: Class I PI3K/Akt/mTOR axis pathway
Paper: The class I PI3K/Akt pathway is critical for cancer cell survival in dogs and offers an opportunity for therapeutic intervention. Yu-Ting Chen, et al. BMC Vet Res. 2012;8:73-73. PMC3515332, Figure 1
Candidate Homo sapiens genes, from OCR of the figure and alias matching: IRS1, PTEN, PDK1, RICTOR, FOXO1, BAD, BAX, EIF4E

Caption: Schematic diagram of the class I PI3K/Akt/mTOR axis pathway. The targets of the inhibitors (ZSTK474, Wortmannin, KP372-1 and Rapamycin) used in this study are indicated.
